CTP biosynthesis via de novo pathway in Pyrobaculum neutrophilum (strain DSM 2338 / JCM 9278 / NBRC 100436 / V24Sta) (Thermoproteus neutrophilus)

Class: Pyrimidine metabolism

Sub-pathway: UDP from UMP (UMPK route)
Step 1 of 1: Uridylate kinase, gene pyrH (Tneu_1613), UniProt B1Y9Y6, EC 2.7.4.22
  UMP + ATP = UDP + ADP [RHEA:24400]
  Regulation: Inhibited by UTP.
  Location: Cytoplasm
  Evidence for the pathway: by sequence model
